NPW: pathway-derived functional interactions
Reactome functional interaction network. Organism: Homo sapiens.

NPW is functionally linked, without direction, to [same complex, shared input] GNAI1, GNAI2, GNAI3, GNAT3, GNB1, GNG2, NPBWR1, NPBWR2.
NPW is inhibited by (-) [inhibition] GPSM1, GPSM3.